MNXR204493: reaction in the MetaNetX namespace

Reaction: cerivastatin-M24 (MNXM1582205) [side 1] + H(+) (MNXM1) [side 2] + ADP (MNXM40333) [side 2] + phosphate (MNXM9) [side 2] = cerivastatin-M24 (MNXM1582205) [side 2] + ATP (MNXM3) [side 2] + H2O (WATER) [side 2]
Mass and charge balanced. Transport between compartments.
Compounds:
- cerivastatin-M24 (MNXM1582205; vmhM:crvsm24), C24H29FNNaO6, charge 0, SMILES CC(C)C1=NC(C(C)CO)=C(CO)C(C2=CC=C(F)C=C2)=C1C=CC(O)CC(O)C(=O)[O-].[Na+]
- H(+) (MNXM1; mnx:PROTON), H, charge 1, SMILES [H+]
- ADP (MNXM40333; chebi:456216), C10H12N5O10P2, charge -3, SMILES NC1=NC=NC2=C1N=CN2[C@@H]1O[C@H](COP(=O)([O-])OP(=O)([O-])[O-])[C@@H](O)[C@H]1O
- phosphate (MNXM9; chebi:43474), HO4P, charge -2, SMILES [H]OP(=O)([O-])[O-]
- ATP (MNXM3; chebi:30616), C10H12N5O13P3, charge -4, SMILES NC1=NC=NC2=C1N=CN2[C@@H]1O[C@H](COP(=O)([O-])OP(=O)([O-])OP(=O)([O-])[O-])[C@@H](O)[C@H]1O
- H2O (WATER; mnx:WATER), H2O, charge 0, SMILES [H]O[H]

The same reaction in each source database:
- VMH CRVSM24teb: Water [cytosol] + ATP [cytosol] + cerivastatin-M24 [cytosol] => h [cytosol] + ADP [cytosol] + hydrogenphosphate [cytosol] + cerivastatin-M24 [extracellular]
